FYCO1 (FYVE and coiled-coil domain containing 1)
Signalling relations curated in SPIKE. Organism: Homo sapiens.

Upstream: RAB7A activates (+) FYCO1 by physical interaction [Pankiv 2010, PMID 20100911]
Upstream: LC3-PE activates (+) FYCO1 by physical interaction. binding of LC3  opens up PI3P binding regionon FYCO1 [Pankiv 2010, PMID 20100911]
Upstream: FYCO1 activates (+) FYCO1 by physical interaction. dimer acts as a scaffold [Pankiv 2010, PMID 20100911]
Upstream: ATM regulates (effect not stated) FYCO1 by phosphorylation [Matsuoka 2007, PMID 17525332]
Downstream: FYCO1 activates (+) FYCO1 by physical interaction. dimer acts as a scaffold [Pankiv 2010, PMID 20100911]
Interacts with: Endosome [PMID 20100911]; Lysosome [PMID 20100911]; MAP1LC3A [PMID 20562859]; KIF5B (IP) [PMID 20562859]; Autophagosome [PMID 20100911]; PI3P [PMID 20100911]; KIF23 (IP) [PMID 20562859]; Autolysosome [PMID 20100911]